Pathway figure: pBimEL escapes sequestration by microtubules and becomes accessible to caspase cleavage
Paper: Caspase cleavage of BimEL triggers a positive feedback amplification of apoptotic signaling. Dan Chen, et al. Proc Natl Acad Sci U S A. 2004 Feb 3;101(5):1235-1240. PMC337036, F4

Caption: pBimEL escapes sequestration by microtubules and becomes accessible to caspase cleavage. (A) pBimEL is released from microtubules. Jurkat cell lysate preincubated with or without PAP (Left) or lysate from Jurkat cells treated with or without okadaic acid (Right) was incubated with taxol and then subjected to ultracentrifugation. α-Tubulin and Bim in the pellet (P), supernatant (S), or lysate before centrifugation (T) were detected by Western blotting. (B) The association with microtubules prevents BimEL from cleavage by caspase-3 in vitro. Jurkat cell lysate was incubated with taxol to assemble microtubules. Recombinant caspase-3 was then added to the reaction. After ultracentrifugation, α-tubulin and Bim were analyzed as in A. (C) pBimEL is released from microtubules and cleaved by caspases in apoptotic Jurkat cells. Lysate from Jurkat cells treated with or without staurosporine (Stau) was subjected to the same analysis as in A.(D) Diagram depicting the activation of a positive feedback apoptotic pathway involving the release of pBimEL from microtubules and caspase cleavage of pBimEL. The cleaved tBimEL(ΔN13) binds more Bcl-2 and has greater apoptotic activity. tBimEL may or may not contain the phosphorylation sites, which have not been mapped in the full-length BimEL. See the text for details.
